putative multidrug efflux pump hypothetical protein (PA5294)

Organism: Pseudomonas aeruginosa PAO1
Location: Cytoplasmic Membrane
General function: transmembrane transport, drug transmembrane transport
Specific function: antiporter activity, drug transmembrane transporter activity, drug:proton antiporter activity